SBML model, repository sybila/biodivine-boolean-models: Cortical Area Development

Publication: PMID 20862356

The cerebral cortex is divided into many functionally distinct areas. The emergence of these areas during neural development is dependent on the expression patterns of several genes. Along the anterior-posterior axis, gradients of Fgf8, Emx2, Pax6, Coup-tfi, and Sp8 play a particularly strong role in specifying areal identity. However, our understanding of the regulatory interactions between these genes that lead to their confinement to particular spatial patterns is currently qualitative and incomplete. We therefore used a computational model of the interactions between these five genes to determine which interactions, and combinations of interactions, occur in networks that reproduce the anterior-posterior expression patterns observed experimentally. The model treats expression levels as Boolean, reflecting the qualitative nature of the expression data currently available. We simulated gene expression patterns created by all possible networks containing the five genes of interest. We found that only of these networks were able to reproduce the experimentally observed expression patterns. These networks all lacked certain interactions and combinations of interactions including auto-regulation and inductive loops. Many higher order combinations of interactions also never appeared in networks that satisfied our criteria for good performance. While there was remarkable diversity in the structure of the networks that perform well, an analysis of the probability of each interaction gave an indication of which interactions are most likely to be present in the gene network regulating cortical area development. We found that in general, repressive interactions are much more likely than inductive ones, but that mutually repressive loops are not critical for correct network functioning. Overall, our model illuminates the design principles of the gene network regulating cortical area development, and makes novel predictions that can be tested experimentally.

Compartments: cytosol

Species
- Emx2: symbol S_1; initial 0; levels 0-1. Empty spiracles homeobox 2 [Homo sapiens (human)]
- Pax6: symbol S_2; initial 0; levels 0-1. Paired box 6 [Homo sapiens(human)]
- Coup_fti: symbol S_3; initial 0; levels 0-1. Nuclear receptor subfamily 2, group F, member 1 [Homo sapiens (human)] UniProt ID :P10589
- Fgf8: symbol S_4; initial 0; levels 0-1. Fibroblast growth factor 8 (mouse) UniProt Accession ID: P37237 Fibroblast growth factor 8 (human) UniProt Accession ID: P55075
- Sp8: symbol S_5; initial 0; levels 0-1. Sp8 transcription factor [Homo sapiens (human)]

Logical rules
- Emx2: level 1 if S_3 = 1 and not (S_4 = 1 or S_5 = 1 or S_2 = 1); otherwise 0
   inputs: Fgf8 (inhibits), Coup_fti (activates), Pax6 (inhibits), Sp8 (inhibits)
   Coup fti activates Emx2 while Fgf8, Pax6 and Sp8 all inactivate Emx2 [1].
- Pax6: level 1 if S_5 = 1 and not (S_3 = 1 or S_1 = 1); otherwise 0
   inputs: Emx2 (inhibits), Coup_fti (inhibits), Sp8 (activates)
   Sp8 activates Pax6. Coup ftI and emx2 inhibit Pax6 and are dominant over sp8 [1].
- Coup_fti: level 1 if not (S_4 = 1 or S_5 = 1) or not (S_4 = 1 or S_5 = 1); otherwise 0
   inputs: Fgf8 (inhibits), Sp8 (inhibits)
   Both Fgf8 and Sp8 are inhibitors of Coup fti [1].
- Fgf8: level 1 if S_4 = 1 and S_5 = 1 and not (S_1 = 1); otherwise 0
   inputs: Fgf8 (activates), Emx2 (inhibits), Sp8 (activates)
- Sp8: level 1 if S_4 = 1 and not (S_1 = 1); otherwise 0
   inputs: Fgf8 (activates), Emx2 (inhibits)
   Fgf8 activates Sp8, while Emx2 inhibits Sp8 and is dominant over Fgf8 [1].